benzylacetate (cpd11193) in ModelSEED biochemistry

formula C9H10O2, charge 0, mass 150.0; SMILES CC(=O)OCc1ccccc1; InChIKey QUKGYYKBILRGFE-UHFFFAOYSA-N

Synonyms: Acetic acid, benzyl ester; Acetic acid, phenylmethyl ester; Benzyl acetate; Benzyl ethanoate; Phenylmethyl ethanoate; benzyl acetate; phenylmethyl acetate

KEGG C15513; MetaCyc CPD-6501; ChEBI 52051

Formed in:
- NADPH + O2 + H+ + Phenylacetone => H2O + NADP + benzylacetate (rxn04980, EC 1.14.13.92)
- benzylacetate [outside] <=> benzylacetate [inside] (rxn12408)
- O2 + H+ + Phenylacetone + NADH-P-OR-NOP <=> H2O + benzylacetate + NAD-P-OR-NOP (rxn17108, EC 1.14.13.92)
- Acetyl-CoA + Phenylcarbinol <=> CoA + benzylacetate (rxn24202, EC 2.3.1.224, 2.3.1.84)
- NADH + O2 + H+ + Phenylacetone => H2O + NAD + benzylacetate (rxn35626, EC 1.14.13.92)
- Ethanol + Benzoyl-CoA <=> CoA + benzylacetate (rxn55794)
Consumed in:
- H2O + benzylacetate => Acetate + H+ + Phenylcarbinol (rxn12237)